Pathway: NAD(+) biosynthesis
Organism: Shewanella denitrificans (strain OS217 / ATCC BAA-1090 / DSM 15013)

Class: Cofactor biosynthesis

Sub-pathway: deamido-NAD(+) from nicotinate D-ribonucleotide
Step 1 of 1: Probable nicotinate-nucleotide adenylyltransferase, gene nadD (Sden_0794), UniProt Q12R42, EC 2.7.7.18
  nicotinate beta-D-ribonucleotide + ATP + H(+) = deamido-NAD(+) + diphosphate [RHEA:22860]
  Evidence for the pathway: by sequence model

Sub-pathway: NAD(+) from deamido-NAD(+) (ammonia route)
Step 1 of 1: NH(3)-dependent NAD(+) synthetase, gene nadE (Sden_1432), UniProt Q12PA8, EC 6.3.1.5
  deamido-NAD(+) + NH4(+) + ATP = AMP + diphosphate + NAD(+) + H(+) [RHEA:21188]
  Evidence for the pathway: by sequence model
